Transcription factor: ID2 (inhibitor of DNA binding 2)
Organism: Homo sapiens
Source: CollecTRI
Content: signed transcription factor to target gene interactions collected from curated and text-mined resources

Activated targets (6):
- CCND1 (cyclin D1): ExTRI, GEREDB; PMID 12527902, 17559421, 19587095, 21194482, 22835384
- SNAI1 (snail family transcriptional repressor 1): TRRUST; PMID 22551584
- CDKN1A (cyclin dependent kinase inhibitor 1A): ExTRI, TFactS; PMID 11706002, 16428453, 16557594, 17639499, 21900881
- CDKN2A (cyclin dependent kinase inhibitor 2A): TFactS; PMID 17639499
- IL10 (interleukin 10): CytReg; PMID 24723679
- TF (transferrin): ExTRI, NTNU curated; PMID 11316735

Repressed targets (13):
- AICDA (activation induced cytidine deaminase): GEREDB; PMID 14581609
- ALPL (alkaline phosphatase, biomineralization associated): NTNU curated; PMID 18287524
- BGLAP (bone gamma-carboxyglutamate protein): ExTRI, GEREDB, NTNU curated; PMID 18287524
- CCNA2 (cyclin A2): ExTRI, NTNU curated; PMID 10891368
- CDH1 (cadherin 1): ExTRI, GEREDB; PMID 19257909
- CDKN1C (cyclin dependent kinase inhibitor 1C): ExTRI, NTNU curated; PMID 16705184
- COL1A2 (collagen type I alpha 2 chain): ExTRI, TFactS; PMID 16126788
- CSH1 (chorionic somatomammotropin hormone 1): GEREDB; PMID 20876741
- FAS (Fas cell surface death receptor): ExTRI, NTNU curated; PMID 10585876
- FSHR (follicle stimulating hormone receptor): ExTRI, GEREDB, NTNU curated; PMID 19423764
- HES1 (hes family bHLH transcription factor 1): GOA, Pavlidis2021; PMID 17681138, 19109490
- MYC (MYC proto-oncogene, bHLH transcription factor): ExTRI, NTNU curated; PMID 16776654, 19289167, 24573694
- POMC (proopiomelanocortin): GEREDB; PMID 8455616

Targets with no sign in the literature, counted as activated by default (48):
- CDH5 (cadherin 5): GEREDB; PMID 19043732
- ID2 (inhibitor of DNA binding 2): ExTRI; PMID 11572874, 11706002, 12824180, 15809228, 16252281, 16776654, 17310985, 17630394, 18437010, 19010462, 20388805, 20453161 and 4 more
- ITGAE (integrin subunit alpha E): ExTRI; PMID 23033267
- BMAL1 (basic helix-loop-helix ARNT like 1): ExTRI; PMID 20861012
- TCF3 (transcription factor 3): ExTRI; PMID 23536629
- LEFTY2 (left-right determination factor 2): ExTRI; PMID 17068183
- KRAS (KRas proto-oncogene, GTPase): ExTRI; PMID 11706002
- TFF1 (trefoil factor 1): ExTRI; PMID 21194482
- DPPA4 (developmental pluripotency associated 4): ExTRI; PMID 17068183
- ZBTB16 (zinc finger and BTB domain containing 16): ExTRI; PMID 19723763
- OSCAR (osteoclast associated Ig-like receptor): ExTRI; PMID 16322470
- NOTCH1 (notch receptor 1): ExTRI; PMID 20607863
- RB1 (RB transcriptional corepressor 1): ExTRI; PMID 21900881
- DKK1 (dickkopf Wnt signaling pathway inhibitor 1): ExTRI; PMID 17068183
- TUBB3 (tubulin beta 3 class III): ExTRI; PMID 22380883, 23878399
- HNRNPH1 (heterogeneous nuclear ribonucleoprotein H1): ExTRI; PMID 16116475
- CREBBP (CREB binding lysine acetyltransferase): ExTRI; PMID 21368055
- NGF (nerve growth factor): ExTRI; PMID 9243590
- CDKN2B (cyclin dependent kinase inhibitor 2B): ExTRI; PMID 19451188
- CD79A (CD79a molecule): ExTRI; PMID 18641300
- PER1 (period circadian regulator 1): ExTRI; PMID 24320178
- HHIP (hedgehog interacting protein): ExTRI; PMID 19815628
- TRB (T cell receptor beta locus): ExTRI; PMID 16116475
- ID3 (inhibitor of DNA binding 3): ExTRI; PMID 8632670
- LIPE (lipase E, hormone sensitive type): ExTRI; PMID 16234270
- TNFSF11 (TNF superfamily member 11): ExTRI; PMID 16322470
- CDKN1B (cyclin dependent kinase inhibitor 1B): ExTRI; PMID 19451188
- HBG1 (hemoglobin subunit gamma 1): ExTRI; PMID 10330158
- SGCA (sarcoglycan alpha): ExTRI; PMID 11706002
- GFAP (glial fibrillary acidic protein): ExTRI; PMID 22380883
- TG (thyroglobulin): ExTRI; PMID 18437010
- TERT (telomerase reverse transcriptase): ExTRI, TRRUST; PMID 14611815
- IGFBP3 (insulin like growth factor binding protein 3): ExTRI; PMID 21194482
- ID1 (inhibitor of DNA binding 1): GEREDB; PMID 18325989
- INHBA (inhibin subunit beta A): ExTRI; PMID 16288215
- GAP43 (growth associated protein 43): ExTRI; PMID 8703010
- TP53 (tumor protein p53): ExTRI; PMID 16557594, 18701504
- CAV3 (caveolin 3): ExTRI; PMID 10835421
- GH1 (growth hormone 1): ExTRI; PMID 19010462
- LGALS1 (galectin 1): ExTRI; PMID 22899583
- THY1 (Thy-1 cell surface antigen): ExTRI; PMID 17068183
- CLOCK (clock circadian regulator): ExTRI; PMID 20861012
- CD8A (CD8 subunit alpha): NTNU curated; PMID 17086188
- SEMA3F (semaphorin 3F): ExTRI; PMID 20388805
- BMP4 (bone morphogenetic protein 4): ExTRI; PMID 17068183
- FGFR1 (fibroblast growth factor receptor 1): ExTRI; PMID 16557594
- BCL2L1 (BCL2 like 1): ExTRI; PMID 17989064
- RBL2 (RB transcriptional corepressor like 2): ExTRI; PMID 16776654
